MNXR162288: Phosphatidic acid phosphatase(C16:0,C20:4)

Reaction: Diacylglycerol(plasmodium,C16:0,C20:4) + phosphate = Phosphatidic acid(plasmodium,C16:0,C20:4) + H2O
Not balanced or not checked.
Compounds:
- Diacylglycerol(plasmodium,C16:0,C20:4) (MNXM1092767; biggM:dag_pf_16_0_20_4)
- phosphate (MNXM9; chebi:43474), HO4P, charge -2, SMILES [H]OP(=O)([O-])[O-]
- Phosphatidic acid(plasmodium,C16:0,C20:4) (MNXM1093599; biggM:pa_pf_16_0_20_4)
- H2O (WATER; mnx:WATER), H2O, charge 0, SMILES [H]O[H]

The same reaction in each source database:
- BiGG PPAP_16_0_20_5 (Phosphatidic acid phosphatase(C16:0,C20:4)): Phosphate + Diacylglycerol(plasmodium,C16:0,C20:4) = H2O H2O + Phosphatidic acid(plasmodium,C16:0,C20:4)
